Sodium/pyruvate cotransporter  (Sodium/pyruvate cotransporter BASS2, chloroplastic, BASS2, UniProt Q1EBV7)

Organism: Arabidopsis thaliana

Function:
Sodium-coupled metabolite transporter that plays a crucial role in pyruvate transport across the chloroplast envelope. Is required for sodium-coupled pyruvate import into plastids.

Transport:
pyruvate: Chloroplast => Cytoplasm; transporter in Chloroplast